Equation: alpha-D-tagatopyranose 1-phosphate + ATP = D-tagatofuranose 1,6-bisphosphate + ADP + H(+)
Left side:
- alpha-D-tagatopyranose 1-phosphate [α-D-tagatopyranose 1-phosphate(2−)]: CHEBI:184379; formula C6H11O9P, charge -2; SMILES O=P([O-])([O-])OC[C@]1(O)OC[C@@H](O)[C@H](O)[C@@H]1O
- ATP [ATP(4−)]: CHEBI:30616; formula C10H12N5O13P3, charge -4; SMILES Nc1ncnc2c1ncn2[C@@H]1O[C@H](COP(=O)([O-])OP(=O)([O-])OP(=O)([O-])[O-])[C@@H](O)[C@H]1O
Right side:
- D-tagatofuranose 1,6-bisphosphate [D-tagatofuranose 1,6-bisphosphate(4−)]: CHEBI:58694; formula C6H10O12P2, charge -4; SMILES O=P([O-])([O-])OC[C@H]1OC(O)(COP(=O)([O-])[O-])[C@@H](O)[C@H]1O
- ADP [ADP(3−)]: CHEBI:456216; formula C10H12N5O10P2, charge -3; SMILES Nc1ncnc2c1ncn2[C@@H]1O[C@H](COP(=O)([O-])OP(=O)([O-])[O-])[C@@H](O)[C@H]1O
- H(+) [hydron]: CHEBI:15378; formula H, charge 1; SMILES [H+]
Reaction SMILES (left to right): O=P([O-])([O-])OC[C@]1(O)OC[C@@H](O)[C@H](O)[C@@H]1O.NC1=NC=NC2=C1N=CN2[C@@H]1O[C@H](COP(=O)([O-])OP(=O)([O-])OP(=O)([O-])[O-])[C@@H](O)[C@H]1O>>O=P([O-])([O-])OC[C@H]1OC(O)(COP(=O)([O-])[O-])[C@@H](O)[C@H]1O.NC1=NC=NC2=C1N=CN2[C@@H]1O[C@H](COP(=O)([O-])OP(=O)([O-])[O-])[C@@H](O)[C@H]1O.[H+]
Status: approved, chemically balanced.

Enzymes curated in Swiss-Prot (2 proteins, 2 organisms):
- Bacillus licheniformis (strain ATCC 14580 / DSM 13 / JCM 2505 / CCUG 7422 / NBRC 12200 / NCIMB 9375 / NCTC 10341 / NRRL NRS-1264 / Gibson 46): tagK (Q65EY9; physiological direction left-to-right; experimental; PMID:26159072)
- Klebsiella oxytoca: tagK (Q8VS15; physiological direction left-to-right; by similarity)

Literature: PMID:7772602, PMID:1901863

Enzyme classification: EC 2.7.1.234, D-tagatose-1-phosphate kinase
Cross-references: MetaCyc RXN-22448
Rhea entry RHEA:69536.
